ginsenoside degradation III

Source: MetaCyc pathway diagram

Identifier: PWY-6413

Processes:
1. (20S)-ginsenoside Rg3 + H2O => (20S)-ginsenoside Rh2 + D-glucopyranose
   catalysed by: ginsenoside β- glucosidase; BgpA (inhibited by Hg2+); ginsenosidase type I
